Pathway figure: Transcriptome sequencing reveals e-cigarette vapor and mainstream-smoke from tobacco cigarettes activate different gene expression profiles in human bronchial epithelial cells
Paper: Transcriptome sequencing reveals e-cigarette vapor and mainstream-smoke from tobacco cigarettes activate different gene expression profiles in human bronchial epithelial cells. Yifei Shen, et al. Sci Rep. 2016;6:23984. PMC4819171, Figure 2
Text mining of the figure suggests these Homo sapiens genes: GRB2, SRF, FLNA, TRAF2, DAXX, MAX, TAB2, ECSIT, 100187907, CS, PIR

Caption: (A) The MAPK signaling pathway can be detected enriched in MSS 4 h and MSS 24 h treated cultures. (B) Cell cycle cluster. (C) Apoptosis cluster (D) Response to organic substance cluster (E) Response to hypoxia cluster. The genes included in this pathway are marked in red stars. Clusters B ~ E can be detected in MSS 1 h, MSS 4 h, MSS 24 h and EV 16 1 h samples. The GO term graphs are from the Gene Ontology database. The GO term which significantly enriched in each cluster is colored in yellow.
